RHEA:81803: 16-methylheptadecan-1-ol + (9Z)-octadecenoyl-CoA = 1-O-16-methylheptadecyl (9Z)-octadecenoate + CoA

Participants:
- 16-methylheptadecan-1-ol: CHEBI:84911; formula C18H38O, charge 0; SMILES CC(C)CCCCCCCCCCCCCCCO
- (9Z)-octadecenoyl-CoA [oleoyl-CoA(4−)]: CHEBI:57387; formula C39H64N7O17P3S, charge -4; SMILES CCCCCCCC/C=C\CCCCCCCC(=O)SCCNC(=O)CCNC(=O)[C@H](O)C(C)(C)COP(=O)([O-])OP(=O)([O-])OC[C@H]1O[C@@H](n2cnc3c(N)ncnc32)[C@H](O)[C@@H]1OP(=O)([O-])[O-]
- 1-O-16-methylheptadecyl (9Z)-octadecenoate [1-O-16-methylheptadecyl oleate]: CHEBI:232010; formula C36H70O2, charge 0; SMILES CCCCCCCC/C=C\CCCCCCCC(=O)OCCCCCCCCCCCCCCCC(C)C
- CoA [coenzyme A(4−)]: CHEBI:57287; formula C21H32N7O16P3S, charge -4; SMILES CC(C)(COP(=O)([O-])OP(=O)([O-])OC[C@H]1O[C@@H](n2cnc3c(N)ncnc32)[C@H](O)[C@@H]1OP(=O)([O-])[O-])[C@@H](O)C(=O)NCCC(=O)NCCS
Reaction SMILES (left to right): CC(C)CCCCCCCCCCCCCCCO.CCCCCCCC/C=C\CCCCCCCC(=O)SCCNC(=O)CCNC(=O)[C@H](O)C(C)(C)COP(=O)([O-])OP(=O)([O-])OC[C@H]1O[C@@H](N2C=NC3=C2N=CN=C3N)[C@H](O)[C@@H]1OP(=O)([O-])[O-]>>CCCCCCCC/C=C\CCCCCCCC(=O)OCCCCCCCCCCCCCCCC(C)C.CC(C)(COP(=O)([O-])OP(=O)([O-])OC[C@H]1O[C@@H](N2C=NC3=C2N=CN=C3N)[C@H](O)[C@@H]1OP(=O)([O-])[O-])[C@@H](O)C(=O)NCCC(=O)NCCS
Status: approved, chemically balanced.
Gene Ontology function: GO:0047196 long-chain-alcohol O-fatty-acyltransferase activity
Specific form of: a long chain fatty alcohol + a fatty acyl-CoA = a long-chain alcohol wax ester + CoA (RHEA:38443)

Literature: PMID:35238077
